MNXR99256: Fatty acid oxidation

Reaction: 8 NADH (MNXM10) + 9 acetyl-CoA (MNXM1104266) + 6 H2O2 (MNXM732620) = Octadecynoyl CoA n C182CoA (MNXM1768) + 8 CoA (MNXM727276) + 6 O2 (MNXM735438) + 8 NAD(+) (MNXM8) + 8 H2O (WATER)
Not balanced or not checked.
Compounds:
- NADH (MNXM10; chebi:57945), C21H27N7O14P2, charge -2, SMILES NC(=O)C1=CN([C@@H]2O[C@H](COP(=O)([O-])OP(=O)([O-])OC[C@H]3O[C@@H](N4C=NC5=C4N=CN=C5N)[C@H](O)[C@@H]3O)[C@@H](O)[C@H]2O)C=CC1
- acetyl-CoA (MNXM1104266; chebi:57288), C23H34N7O17P3S, charge -4, SMILES CC(=O)SCCNC(=O)CCNC(=O)[C@H](O)C(C)(C)COP(=O)([O-])OP(=O)([O-])OC[C@H]1O[C@@H](N2C=NC3=C2N=CN=C3N)[C@H](O)[C@@H]1OP(=O)([O-])[O-]
- H2O2 (MNXM732620; chebi:16240), H2O2, charge 0, SMILES [H]OO[H]
- Octadecynoyl CoA n C182CoA (MNXM1768; biggM:ocdycacoa)
- CoA (MNXM727276; chebi:57287), C21H32N7O16P3S, charge -4, SMILES CC(C)(COP(=O)([O-])OP(=O)([O-])OC[C@H]1O[C@@H](N2C=NC3=C2N=CN=C3N)[C@H](O)[C@@H]1OP(=O)([O-])[O-])[C@@H](O)C(=O)NCCC(=O)NCCS
- O2 (MNXM735438; chebi:15379), O2, charge 0, SMILES O=O
- NAD(+) (MNXM8; chebi:57540), C21H26N7O14P2, charge -1, SMILES NC(=O)C1=CC=C[N+]([C@@H]2O[C@H](COP(=O)([O-])OP(=O)([O-])OC[C@H]3O[C@@H](N4C=NC5=C4N=CN=C5N)[C@H](O)[C@@H]3O)[C@@H](O)[C@H]2O)=C1
- H2O (WATER; mnx:WATER), H2O, charge 0, SMILES [H]O[H]

The same reaction in each source database:
- BiGG FAO182p_oddodd (Fatty acid oxidation): 9 Acetyl-CoA + 6 Hydrogen peroxide + 8 H+ + 8 Nicotinamide adenine dinucleotide - reduced = 8 Coenzyme A + 8 H2O H2O + 8 Nicotinamide adenine dinucleotide + 6 O2 O2 + Octadecynoyl CoA  n C182CoA  C39H62N7O17P3S
